Pathway figure: Antioxidant signaling pathway regulated by quercetin
Paper: Antioxidant Activities of Quercetin and Its Complexes for Medicinal Application. Dong Xu, et al. Molecules. 2019 Mar;24(6):1123. PMC6470739, F2
Possible Homo sapiens genes, matched automatically to the figure's text: CAT, BAX, KEAP1, EGR1, MAF

Caption: The antioxidant signaling pathway regulated by quercetin. Environmental factors increase the production of reactive oxygen species (ROS). The mitochondrial electron transport chain (mito ETC) is another robust source of intracellular ROS generation. Quercetin can regulate the enzyme-mediated antioxidant defense system and the non-enzyme-dependent antioxidant defense system. It can also regulate signal pathways such as NRFB, AMPK, and MAPK caused by ROS to promote the antioxidant defense system and maintain oxidative balance. ROS in turn enhance the production of APE1/Ref1 and the activation of several signaling events including p53-mediated apoptotic events, MAPK pathways, the NF-E2-related factor (NRF2)-mediated activation of genes containing antioxidant response element (ARE), and NF-κB [,,,,].
